Protein: SHC1
Species: Saccharomyces cerevisiae S288C
Database: Gene Ontology annotations (SGD)
Regulator gene: S000000898, Shc1p

Activated targets (1):
- CHS3 (S000000227), chitin synthase CHS3: target of enzyme activator activity, genetic interaction, PMID 11918806
